Chloride intracellular channel protein 4 (gene CLIC4, UniProt Q9XSA7, BMDBP01840)

Organism: Bos taurus
Type: enzyme
EC: 1.8.-.-
General function: Posttranslational modification, protein turnover, chaperones
Specific function: Can insert into membranes and form chloride ion channels.

Associated metabolites:
Chlorine